MNXR174475: signal peptidase II

Reaction: Prolipoproteins (MNXM12757) + H2O (WATER) = cleaved-lipoprotein-signal-peptide (MNXM16744) + Lipoproteins (MNXM527979)
Not balanced or not checked.
Compounds:
- Prolipoproteins (MNXM12757; seedM:cpd27921)
- H2O (WATER; mnx:WATER), H2O, charge 0, SMILES [H]O[H]
- cleaved-lipoprotein-signal-peptide (MNXM16744; seedM:cpd28474)
- Lipoproteins (MNXM527979; seedM:cpd27416)
EC numbers: 3.4.23.36 (signal peptidase II)

The same reaction in each source database:
- ModelSEED rxn18136 (signal peptidase II; 3.4.23.36-RXN.c; leader peptidase II; premurein leader proteinase; premurein-leader peptidase; prolipoprotein signal peptidase): H2O + Prolipoproteins = Lipoproteins + cleaved-lipoprotein-signal-peptide
- ModelSEED rxn18137 (signal peptidase II; 3.4.23.36-RXN.p; leader peptidase II; premurein leader proteinase; premurein-leader peptidase; prolipoprotein signal peptidase): H2O + Prolipoproteins = Lipoproteins + cleaved-lipoprotein-signal-peptide
